UDP-N-acetylmuramoylalanyl-D-glutamate 2,6-diaminopimelate ligase (UDP-N-acetylmuramoyl-L-alanyl-D-glutamate--2,6-diaminopimelate ligase, murE, UniProt P22188)

Organism: Escherichia coli K-12
EC: 6.3.2.13

Function:
Involved in ATP binding. Catalyzes the addition of meso-diaminopimelic acid to the nucleotide precursor UDP-N-acetylmuramoyl-L-alanyl-D-glutamate (UMAG) in the biosynthesis of bacterial cell-wall peptidoglycan. Is also able to use many meso-diaminopimelate analogs as substrates, although much less efficiently, but not L-lysine.

Reactions catalysed:
UDP-N-acetylmuramoyl-L-alanyl-D-glutamate + meso-diaminopimelate + Adenosine triphosphate => Adenosine diphosphate + Phosphate + Hydrogen Ion + UDP-N-Acetylmuramoyl-L-alanyl-D-γ-glutamyl-meso-2,6-diaminopimelate

Reactions it takes part in:
UDP-N-acetylmuramoyl-L-alanyl-D-glutamate--2,6-diaminopimelate ligase => UDP-N-acetylmuramoylalanyl-D-glutamate 2,6-diaminopimelate ligase